ATP (Homo sapiens): relations recorded in PathBank
These relations were computed from reaction records, so a cited paper may support only one of the underlying steps.

ATP is produced from Glyceric acid 1,3-biphosphate.